Lipopolysaccharide biosynthesis in Paraburkholderia phymatum (strain DSM 17167 / CIP 108236 / LMG 21445 / STM815) (Burkholderia phymatum)

Class: Bacterial outer membrane biogenesis

Member: 2-dehydro-3-deoxyphosphooctonate aldolase, gene kdsA (Bphy_1440), UniProt B2JIX1, EC 2.5.1.55
  D-arabinose 5-phosphate + phosphoenolpyruvate + H2O = 3-deoxy-alpha-D-manno-2-octulosonate-8-phosphate + phosphate [RHEA:14053]
  Location: Cytoplasm
  Evidence for the pathway: by sequence model
Member: 3-deoxy-manno-octulosonate cytidylyltransferase, gene kdsB (Bphy_0536), UniProt B2JDV2, EC 2.7.7.38
  3-deoxy-alpha-D-manno-oct-2-ulosonate + CTP = CMP-3-deoxy-beta-D-manno-octulosonate + diphosphate [RHEA:23448]
  Location: Cytoplasm
  Function: Activates KDO (a required 8-carbon sugar) for incorporation into bacterial lipopolysaccharide in Gram-negative bacteria.
  Evidence for the pathway: by sequence model
